Sphinga-4E-8E-dienine-Ceramides (cpd36164) in ModelSEED biochemistry

formula C19H34NO3R, charge 0; SMILES *C(=O)N[C@@H](CO)[C@H](O)/C=C/CC/C=C/CCCCCCCCC

Synonyms: (4E,8E)-sphinga-4,8-dienine ceramide; a (4E,8E)-sphinga-4,8-dienine ceramide; a (4E,8E)-4-sphinga-4,8-dienine ceramide

MetaCyc Sphinga-4E-8E-dienine-Ceramides; ChEBI 85953

Formed in:
- O2 + 2 H+ + Ceramide + 2 FERROCYTOCHROME-B5 <=> 2 H2O + 2 FERRICYTOCHROME-B5 + Sphinga-4E-8E-dienine-Ceramides (rxn46122, EC 1.14.19.18)
- O2 + 2 H+ + an N-acylsphing-4-enine + 2 Fe(II)-[cytochrome b5] <=> 2 H2O + Sphinga-4E-8E-dienine-Ceramides + 2 Fe(III)-[cytochrome b5] (rxn52247)
- ACYL-COA + 4,8-sphingadienine <=> CoA + H+ + Sphinga-4E-8E-dienine-Ceramides (rxn57245)
Consumed in:
- S-Adenosyl-L-methionine + Sphinga-4E-8E-dienine-Ceramides <=> S-Adenosyl-homocysteine + H+ + 9-Methyl-sphing-4-8-dienine-ceramides (rxn43767, EC 2.1.1.317)
- O2 + 2 H+ + 2 FERROCYTOCHROME-B5 + Sphinga-4E-8E-dienine-Ceramides <=> 2 H2O + 2 FERRICYTOCHROME-B5 + Sphing-4-8-10-trienine-ceramides (rxn48245, EC 1.14.19.19)
- O2 + 2 H+ + Sphinga-4E-8E-dienine-Ceramides + 2 Fe(II)-[cytochrome b5] <=> 2 H2O + Sphing-4-8-10-trienine-ceramides + 2 Fe(III)-[cytochrome b5] (rxn52306)